A drug

## Properties
* Formula: C29H31NO4. HCl
* Exact mass: 493.2020
* Mol weight: 494.02

## Efficacy
* Antineoplastic

## Targets
* NR3A (ESR)

## Pathways of the targets
* Estrogen signaling pathway (hsa04915)

## Class
* Antineoplastic
* DG01585  Estrogen receptor antagonist
* DG01620  Tamoxifene-type antineoplastic
* Hormonal agent
* DG01619  Estrogen receptor antagonist/modulator

This drug is Acolbifene hydrochloride (USAN).
KEGG drug D02758

## Classification
* Drug groups > Antineoplastic > DG01585  Estrogen receptor antagonist > DG01620  Tamoxifene-type antineoplastic
* Drug groups > Hormonal agent > DG01619  Estrogen receptor antagonist/modulator
* Target-based classification of drugs > Nuclear receptors > Estrogen like receptors > Estrogen receptor > NR3A (ESR)

## Comment
* Selective estrogen receptor modulators (SERM)
* Prevention or treatment of breast and uterine proliferation or cancer

## Cross-references
* CAS: 252555-01-4
* PubChem: 17396916
* LigandBox: D02758
